A glycan

Properties
* Composition: (LRha)1 (Man)2 (*)2

This glycan is (LRha)1 (Man)2 (*)2.
KEGG glycan G12728

Cross-references
* GlyTouCan: G03826MN
* JCGGDB: JCGG-STR016311

References
* Gaur D and Wilkinson SG. Structure of the O-specific polysaccharide from Burkholderia vietnamiensis strain LMG 6998. Carbohydr Res 295:179-84 (1996) PMID:9002192
